Pathway figure: Polyphenol biosynthesis pathway in tomato (adapted from [,,,,,]
Paper: Tomato as a Source of Carotenoids and Polyphenols Targeted to Cancer Prevention. Raúl Martí, et al. Cancers (Basel). 2016 Jun;8(6):58. PMC4931623, F2

Caption: Polyphenol biosynthesis pathway in tomato (adapted from [,,,,,]. Broken arrows indicate common pathways in plants, which would probably apply to tomato. Solid lines confirmed in tomato.
